3-(3-Hydroxyphenyl)propanoic acid
KEGG compound C11457
Also called: Dihydro-3-coumaric acid; 3-Hydroxyphenylpropanoate; 3-(3-Hydroxyphenyl)propanoate

Properties
Formula: C9H10O3
Exact mass: 166.0630
Mol weight: 166.17

Reactions
Phenylpropanoate <=> 3-(3-Hydroxyphenyl)propanoic acid (R06780)
3-(3-Hydroxyphenyl)propanoic acid + Oxygen + NADH + H+ <=> 3-(2,3-Dihydroxyphenyl)propanoate + H2O + NAD+ (R06786, EC 1.14.13.127)

Pathways
Phenylalanine metabolism (map00360)
Metabolic pathways (map01100)
Microbial metabolism in diverse environments (map01120)
Degradation of aromatic compounds (map01220)

Cross-references
CAS: 621-54-5
PubChem: 13628
NIKKAJI: J59.910G
